iCBG21FR (BioModels MODEL2102050001): G cgb03430
Organism: Corynebacterium glutamicum ATCC 13032
1 reaction and 2 genes.

1. NAD diphosphatase (NADDP), EC 3.6.1.9, 3.6.1.22
   NAD+ + H2O → AMP + 2 H+ + NMN  (cytosol)
   Genes: lcl_NC_006958_1_prot_WP_011013881_1_754 or lcl_NC_006958_1_prot_WP_011014227_1_1208
   Rhea 11803, 11802; KEGG R00103; MetaNetX MNXR101861